MNXR169913: reaction in the MetaNetX namespace

Reaction: NADH (MNXM10) + H(+) (MNXM1) + pyridoxal (MNXM311) = pyridoxine (MNXM419) + NAD(+) (MNXM8)
Mass and charge balanced.
Compounds:
- NADH (MNXM10; chebi:57945), C21H27N7O14P2, charge -2, SMILES NC(=O)C1=CN([C@@H]2O[C@H](COP(=O)([O-])OP(=O)([O-])OC[C@H]3O[C@@H](N4C=NC5=C4N=CN=C5N)[C@H](O)[C@@H]3O)[C@@H](O)[C@H]2O)C=CC1
- H(+) (MNXM1; mnx:PROTON), H, charge 1, SMILES [H+]
- pyridoxal (MNXM311; chebi:17310), C8H9NO3, charge 0, SMILES CC1=C(O)C(C=O)=C(CO)C=N1
- pyridoxine (MNXM419; chebi:16709), C8H11NO3, charge 0, SMILES CC1=NC=C(CO)C(CO)=C1O
- NAD(+) (MNXM8; chebi:57540), C21H26N7O14P2, charge -1, SMILES NC(=O)C1=CC=C[N+]([C@@H]2O[C@H](COP(=O)([O-])OP(=O)([O-])OC[C@H]3O[C@@H](N4C=NC5=C4N=CN=C5N)[C@H](O)[C@@H]3O)[C@@H](O)[C@H]2O)=C1

The same reaction in each source database:
- Rhea 52684: pyridoxine + NAD(+) = pyridoxal + NADH + H(+)
